erbstatin
Oryctolagus cuniculus, Comparative Toxicogenomics Database, MeSH C048212

Effects on cell and tissue processes:
- erbstatin inhibits the reaction [tcdA protein, Clostridium difficile results in increased inflammatory response], in Ileum (PMID 18381687)
